AMINOMETHYLDIHYDROLIPOYL-GCVH (cpd22271) in ModelSEED biochemistry

formula C15H31N3O2R2S2, charge 2; SMILES *[NH2+][C@@H](CCCCNC(=O)CCCCC(S)CCSC[NH3+])C(*)=O

Synonyms: a [glycine-cleavage complex H protein] N6-aminomethyldihydrolipoyl-L-lysine

MetaCyc AMINOMETHYLDIHYDROLIPOYL-GCVH

Formed in:
- Glycine + H+ + PROTEIN-LIPOYLLYSINE <=> CO2 + AMINOMETHYLDIHYDROLIPOYL-GCVH (rxn19764, EC 1.4.4.2)
Consumed in:
- Tetrahydrofolate + AMINOMETHYLDIHYDROLIPOYL-GCVH <=> NH3 + 5-10-Methylenetetrahydrofolate + DIHYDROLIPOYL-GCVH (rxn19766, EC 2.1.2.10)
- AMINOMETHYLDIHYDROLIPOYL-GCVH + THF-GLU-N <=> NH3 + DIHYDROLIPOYL-GCVH (rxn41294, EC 2.1.2.10)